Pathway figure: MicroRNAs Are Key Molecules Involved in the Gene Regulation Network of Colorectal Cancer
Paper: MicroRNAs Are Key Molecules Involved in the Gene Regulation Network of Colorectal Cancer. Fangfang Yang, et al. Front Cell Dev Biol. 2022;10:828128. PMC9023807, F1
Possible Homo sapiens genes, matched automatically to the figure's text: CTNNB1, MIR224, CDH1, CDH2
Possible Mus musculus genes, matched automatically to the figure's text: Ctnnb1, Cdh1, Cdh2, Mir218

Caption: MiRNAs regulate Wnt/β-catenin signaling pathway and EMT in CRC. In the absence of Wnt, β-catenin forms a complex with APC, GSK3 and Axin. The β-catenin is phosphorylated by GSK3β and targeted for ubiquitin-dependent proteasomal degradation. This figure summarizes the interaction between miRNAs and the Wnt/β-catenin signaling pathway in CRC and a subset of downstream miRNAs that are involved in the EMT process. During the process of EMT, the expression of mesenchymal markers, including N-cadherin and vimentin, is up-regulated, and the expression of the epithelial markers, including E-cadherin and ZO-1, is down-regulated. miR, microRNA; EMT, epithelial-to-mesenchymal transition; APC, Adenomatous Polyposis Coli; TCF, T-cell factor.
